Caption: Methionine synthase contains a redox-active methylcobalamin cofactor. Under oxidative stress, this cofactor becomes oxidized, limiting methionine synthase activity and can affect the levels of global DNA Methylation Under these conditions, homocysteine can be condensed with serine to form cystathionine and then with cysteine to support GSH synthesis. Another source of the cysteine is through the Excitatory Amino Acid Transport (EAAT3), which is the major source of cysteine especially in the neuronal cells. Cellular redox state is indicated by the GSH/GSSG ratio.
Paper: Short-term sleep deprivation leads to decreased systemic redox metabolites and altered epigenetic status. Malav S. Trivedi, et al. PLoS One. 2017;12(7):e0181978. PMC5524320, F1
Pathway figure: Short-term sleep deprivation leads to decreased systemic redox metabolites and altered epigenetic status
